Selenocysteinyl-tRNA(Sec) biosynthesis in Staphylococcus aureus (strain N315)

Class: Aminoacyl-tRNA biosynthesis

Sub-pathway: L-seryl-tRNA(Sec) from L-serine and tRNA(Sec)
Step 1 of 1: Serine--tRNA ligase, gene serS (SA0009), UniProt P99178, EC 6.1.1.11
  tRNA(Ser) + L-serine + ATP = L-seryl-tRNA(Ser) + AMP + diphosphate + H(+) [RHEA:12292]
  tRNA(Sec) + L-serine + ATP = L-seryl-tRNA(Sec) + AMP + diphosphate + H(+) [RHEA:42580]
  Location: Cytoplasm
  Evidence for the pathway: by sequence model
